Pathway figure: Schematic representation of the ergosterol biosynthetic pathway in C
Paper: A Clinical Isolate of Candida albicans with Mutations in ERG11 (Encoding Sterol 14α-Demethylase) and ERG5 (Encoding C22 Desaturase) Is Cross Resistant to Azoles and Amphotericin B . Claire M. Martel, et al. Antimicrob Agents Chemother. 2010 Sep;54(9):3578-3583. PMC2934972, F1
Possible Homo sapiens genes, matched automatically to the figure's text: MSMO1, CYP51A1, ERG, SC5D, KCNH7, KCNH6, DIO1, DIDO1

Caption: Schematic representation of the ergosterol biosynthetic pathway in C. albicans. (A) Accumulation of ergosta 5,7-dienol with perturbation of C22 desaturase (encoded by ERG5 [CYP61]) function but without azole inhibition of 14α-demethylase (encoded by ERG11 [CYP51]). (B) Sterol intermediates that accumulate with classical azole inhibition of Erg11p; here, the end product is fungistatic 14α-methyl ergosta 8,24(28)-dien-3β,6α-diol. Open arrow, C22 desaturase (encoded by ERG5) step; broken arrows, multiple enzymatic steps; solid arrows, single enzymatic step.
